A drug

[Properties]
* Formula: C152H222N38O50
* Exact mass: 3379.5997
* Mol weight: 3381.61
* Type: Peptide
* Sequence: HSQGTFTSDY SKYLDXARAE EFVKWLEST

[Efficacy]
* Antidiabetic, Antihypoglycemia, Glucagon receptor agonist

[Diseases]
* Diabetes mellitus

[Targets]
* GCGR

[Pathways of the targets]
* Neuroactive ligand-receptor interaction (hsa04080)
* Glucagon signaling pathway (hsa04922)

The drug described above: Dasiglucagon (USAN)
KEGG drug D11359

[Classification]
* Anatomical Therapeutic Chemical (ATC) classification > H SYSTEMIC HORMONAL PREPARATIONS, EXCL. SEX HORMONES AND INSULINS > H04 PANCREATIC HORMONES > H04A GLYCOGENOLYTIC HORMONES > H04AA Glycogenolytic hormones > H04AA02 Dasiglucagon
* Target-based classification of drugs > G Protein-coupled receptors > Secretin receptor family > Glucagon > GCGR

[Comment]
* Glucagon analogue
* Treatment of hypoglycemia in type 1 and type 2 diabetes patients
* ATC code: H04AA02
* Chemical structure group: DG03173
* Product (DG03173): D12314<US>

[Cross-references]
* CAS: 1544300-84-6
* PubChem: 384585337
